TCF4
Organism: Homo sapiens
Identifier: P15884
Protein name: Transcription factor 4

Regulation collected from pathway and interaction resources:
- CTNNB1 (Catenin beta-1) activates TCF4 [BioGRID, HINT, HPRD, InnateDB, IntAct, Lit-BM-17, NetPath, SIGNOR, SPIKE, SignaLink3, Wang; PMID 11713476, 12657632, 18799618, 22080605, 24876153, 26122848, 28320874, 31027497, 15060161, 17318191, 17412698, 17875931, 17983804, 20126258, 21103407, 21743491, 22699938, 24846398, 25402006, 26123998, 29361949, 30691485, 12944908, 16007074, 16724116, 18595660, 12727872, 15331612, 15525529, 15665104, 17072306, 17909039, 17962194, 18281465, 23449499, 24532795, 24798214, 12799378, 11713475, 23331499, 9308964]
- ID2 (DNA-binding protein inhibitor ID-2) inhibits TCF4 [HINT, HPRD, IntAct, Lit-BM-17, SIGNOR, SPIKE, Wang; PMID 16549780, 33961781, 8576241, 9242638, 9584154, 11591653, 25609649, 16189514, 8999959]
- ID1 (DNA-binding protein inhibitor ID-1) inhibits TCF4 [HINT, HPRD, HuRI, IntAct, Lit-BM-17, SIGNOR, SPIKE, Wang; PMID 33961781, 9242638, 9584154, 11591653, 21988832, 25609649, 11756408]
- ID3 (DNA-binding protein inhibitor ID-3) inhibits TCF4 [DIP, HINT, HPRD, HuRI, IntAct, Lit-BM-17, SIGNOR, SPIKE, Wang; PMID 8999959, 33961781, 9242638, 11591653, 25416956, 25609649, 16189514]
- NLK (Serine/threonine-protein kinase NLK) inhibits TCF4 [ACSN, PhosphoPoint, SIGNOR, SPIKE; PMID 11274345, 14960582, 18855897, 20194509, 2861485, 12556497]
- PIAS4 (E3 SUMO-protein ligase PIAS4) activates TCF4 [HINT, Lit-BM-17, SPIKE, Wang; PMID 15831457, 12727872, 20211142]
- JUN (Transcription factor Jun) activates TCF4 [HPRD, SIGNOR, SignaLink3; PMID 16007074, 23331499]
- CSNK2A1 (Casein kinase II subunit alpha) acts on TCF4 [PhosphoSite, phosphoELM; PMID 11711551]
- FOXO1 (Forkhead box protein O1) inhibits TCF4 [SIGNOR; PMID 18250171]
- Signalling regulators without a cited paper, each activates TCF4: CSNK1A1, FZD1, GSK3A, LRP6, WNT1 [Wang]
- CTNNB1 (Catenin beta-1) induces transcription of TCF4 [TFactS; PMID 11943708, 12086873, 13679048, 15806138]
- HOXB13 (Homeobox protein Hox-B13) represses transcription of TCF4 [GEREDB, JASPAR, RegNetwork, SIGNOR, TRED, TRRUST, DoRothEA confidence A; PMID 15126340, 15928669]
- AR (Androgen receptor) regulates transcription of TCF4 [HTRIdb; PMID 20610535]
- BCL11A (BCL11 transcription factor A) induces transcription of TCF4 [Pavlidis2021, ReMap, DoRothEA confidence D; PMID 24591644]
- EGR1 (Early growth response protein 1) induces transcription of TCF4 [GEREDB, PAZAR, TFactS, TRRUST, DoRothEA confidence A; PMID 18798221]
- FOXO1 (Forkhead box protein O1) induces transcription of TCF4 [ReMap, TFactS, DoRothEA confidence D; PMID 17254969]
- FOXP3 (Forkhead box protein P3) regulates transcription of TCF4 [HTRIdb; PMID 20554955]
- HOXB1 (Homeobox protein Hox-B1) represses transcription of TCF4 [TRRUST, DoRothEA confidence D; PMID 15126340]
- LEF1 (Lymphoid enhancer-binding factor 1) induces transcription of TCF4 [TRRUST, DoRothEA confidence D; PMID 19174556]
- PGR (Progesterone receptor) induces transcription of TCF4 [HTRI, HTRIdb, DoRothEA confidence D; PMID 20034404]
- RUNX3 (Runt-related transcription factor 3) induces transcription of TCF4 [ReMap, TRRUST, DoRothEA confidence A; PMID 24447505]
- TP53 (Cellular tumor antigen p53) represses transcription of TCF4 [JASPAR, PAZAR, TFactS, DoRothEA confidence C; PMID 14990988]
- TP63 (Tumor protein 63) induces transcription of TCF4 [ReMap, TRRUST, DoRothEA confidence A; PMID 22232078]
- VHL (von Hippel-Lindau disease tumor suppressor) induces transcription of TCF4 [TRRUST; PMID 16407833]
- ZIC2 (Zinc finger protein ZIC 2) represses transcription of TCF4 [TRRUST, DoRothEA confidence D; PMID 21908606]
- hsa-miR-106b targets the mRNA of TCF4 [miRTarBase; PMID 34278441]
- hsa-miR-126 targets the mRNA of TCF4 [miRTarBase; PMID 24190507]
- hsa-miR-139 targets the mRNA of TCF4 [miRTarBase; PMID 32641995]
- hsa-miR-155-5p targets the mRNA of TCF4 [miRTarBase; PMID 36069070]
- hsa-miR-203a-3p targets the mRNA of TCF4 [miRTarBase; PMID 26493444]
- hsa-miR-204-5p targets the mRNA of TCF4 [miRTarBase; PMID 21282569]
- hsa-miR-26b-5p targets the mRNA of TCF4 [miRTarBase; PMID 32579400]
- hsa-miR-369-3p targets the mRNA of TCF4 [miRTarBase; PMID 37969834]
- E2F4 antisense acts on TCF4 [lncrnadb; PMID 17121828]
- Phosphorylation at Ser54 by CSNK2A1 [KEA, PhosphoSite, phosphoELM; PMID 11711551]
- Phosphorylation at Ser55 by CSNK2A1 [KEA, PhosphoSite, phosphoELM; PMID 11711551]
- Phosphorylation at Ser56 by CSNK2A1 [KEA, PhosphoSite, phosphoELM; PMID 11711551]
- Binding partners, no direction known: ASCL1 [HINT, HPRD, IntAct, Lit-BM-17, SPIKE; PMID 10903890, 33961781, 17145710]; ASCL3 [HINT, HuRI; PMID 33961781]; CALM1 [HPRD, SPIKE; PMID 10757985, 16189514]; CALM2 [HPRD, SPIKE; PMID 10757985, 16189514]; CALM3 [HPRD, SPIKE; PMID 10757985, 16189514]; CDC73 [HPRD, SPIKE; PMID 16630820, 17145710]; CDKN2C [HINT, IntAct; PMID 25910212, 25416956, 31515488]; CTBP1 [Lit-BM-17, SPIKE, Wang; PMID 20211142, 24722188, 12711682]; CTBP2 [SPIKE, Wang; PMID 12711682]; EFHC1 [HINT, HuRI, IntAct; PMID 25910212, 25416956, 31515488, 32296183]; EP300 [HPRD, SPIKE, Wang; PMID 17410209]; FERD3L [HINT, HuRI, IntAct; PMID 33961781, 25416956]; FIGLA [HINT, HuRI; PMID 33961781]; HAND2 [HINT, IntAct; PMID 33961781, 25416956]; ID4 [HINT, HPRD; PMID 11756408, 33961781, 37207277]; JUP [HINT, HPRD, SPIKE; PMID 14517306, 14661054, 16306047]; MSC [HINT, HPRD, HuRI, SPIKE; PMID 9584154, 16189514]; MSGN1 [HINT, HuRI; PMID 33961781]; MYOD1 [HINT, HPRD; PMID 8576241, 8999959]; NDOR1 [HuRI, IntAct; PMID 25416956, 31515488]; NEK6 [HuRI, IntAct; PMID 25416956, 29892012]; NEUROD1 [HINT, HPRD, HuRI; PMID 33961781, 11591653]; NEUROG1 [HINT, IntAct; PMID 33961781, 25416956]; NEUROG3 [HINT, HuRI, IntAct; PMID 33961781, 32296183]; NHLH2 [HINT, HuRI; PMID 33961781]; RUNX1T1 [HINT, HPRD, SPIKE; PMID 33961781, 37207277, 15333839, 16713569]; SGF29 [HINT, HuRI, IntAct; PMID 33961781, 25416956]; TAL1 [HINT, IntAct, Lit-BM-17; PMID 33961781, 8576241, 9242638, 9824680, 16407974]; TAL2 [HINT, IntAct; PMID 33961781, 9242638, 25416956]; TCF23 [HINT, HuRI; PMID 33961781]
- Binding partners, no direction known: TCF24 [HINT, HuRI; PMID 33961781]; TCF4 [HINT, HPRD, Lit-BM-17; PMID 10903890, 15351717, 31081034, 8999959, 9668116, 25609649]; TLE1 [Lit-BM-17, Wang; PMID 24596249]; TLE5 [InnateDB, Wang; PMID 25416956]; TWIST1 [HINT, IntAct; PMID 19534813, 25402006, 33961781, 38262408]; TWIST2 [HINT, IntAct; PMID 33961781, 25416956]; XRCC6 [HPRD, SPIKE; PMID 17283121]

Intercellular roles and location: intracellular
SIGNOR pathways: GPCR_HCC; Hepatocellular Tumor
NetPath pathways: Androgen receptor (AR); Corticotropin-releasing hormone (CRH); Gastrin; Inhibitor of differentiation (ID); Transforming growth factor beta (TGF-beta) receptor; Wnt
SignaLink pathways: WNT